Infigratinib
KEGG drug group DG03062

Class:
Antineoplastic
DG01918  Tyrosine kinase inhibitor
DG01917  Receptor tyrosine kinase inhibitor
DG03208  FGFR inhibitor

Members:
D11589  Infigratinib (USAN/INN)
D11611  Infigratinib phosphate (USAN)

Comment:
ATC code: L01EN03
